# Leuprolide mesylate (USAN)
KEGG drug D12337
Also called: Leuprorelin mesylate; Leuprorelin mesilate; Camcevi (TN)

Properties
Formula: C59H84N16O12. (CH4SO3)x

Efficacy
Antineoplastic, Gonadotropin-releasing hormone receptor agonist

Diseases
Prostate cancer

Targets
GNRHR

Pathways of the targets
Neuroactive ligand-receptor interaction (hsa04080)
GnRH signaling pathway (hsa04912)

Interactions
DDI search

Class
Hormonal agent
DG01494  Gonadotropin-releasing hormone receptor agonist

Classification
Anatomical Therapeutic Chemical (ATC) classification > L ANTINEOPLASTIC AND IMMUNOMODULATING AGENTS > L02 ENDOCRINE THERAPY > L02A HORMONES AND RELATED AGENTS > L02AE Gonadotropin releasing hormone analogues > L02AE02 Leuprorelin
Drug groups > Hormonal agent > DG01494  Gonadotropin-releasing hormone receptor agonist > DG00730  Leuprorelin
Target-based classification of drugs > G Protein-coupled receptors > Rhodopsin family > Gonadotropin-releasing hormone > GNRHR
New drug approvals in Europe [br08329.html] > European public assessment reports (EPAR) authorised medicine

Comment
ATC code: L02AE02
Chemical structure group: DG00730
Product (DG00730): D00989<JP/US> D12337<US>

Cross-references
CAS: 1401513-74-3
PubChem: 497620750
